Organism: Homo sapiens

Regulation collected from pathway and interaction resources:
DBH+SLC18A1 complex acts on [this gene product] [CellChatDB, CellPhoneDB; PMID 29733063]
DBH+SLC18A2 complex acts on [this gene product] [CellChatDB, CellPhoneDB; PMID 29733063]
DBH+SLC6A2 complex acts on [this gene product] [CellChatDB, CellPhoneDB; PMID 29733063]
PNMT+SLC18A1 complex acts on [this gene product] [CellChatDB, CellPhoneDB; PMID 32514148]
PNMT+SLC18A2 complex acts on [this gene product] [CellChatDB, CellPhoneDB; PMID 32514148]
Signalling regulators without a cited paper, each activates [this gene product]: DBH [HPMR, Wang]; ELANE [Cui2007, Wang]
Signalling regulators without a cited paper, each acts on [this gene product]: PNMT [CellPhoneDB]
CREB1 (Cyclic AMP-responsive element-binding protein 1) induces transcription of [this gene product] [RegNetwork, TRED, TRRUST, DoRothEA confidence A; PMID 10520459]
SP1 (Transcription factor Sp1) induces transcription of [this gene product] [RegNetwork, TRED, TRRUST, DoRothEA confidence A; PMID 10520459]
STAT1 (Signal transducer and activator of transcription 1-alpha/beta) regulates transcription of [this gene product] [PAZAR; PMID 17558387]
TFAP2A (Transcription factor AP-2-alpha) induces transcription of [this gene product] [RegNetwork, TRED, TRRUST, DoRothEA confidence A; PMID 10520459]
439260 acts on [this gene product] [Guide2Pharma; PMID 10433504, 7651358, 8564227]
5816 acts on [this gene product] [Guide2Pharma; PMID 7651358, 8564227]
Binding partners, no direction known: ABR [HPRD, SPIKE; PMID 15525470, 17145710]; ADRA1B [HINT, HPRD; PMID 12888550, 14645668, 15525470]; BMP1 [HPRD, SPIKE; PMID 15525470, 17145710]; FLNC [HPRD, SPIKE; PMID 15525470, 17145710]

Intercellular roles and location: adhesion, cell adhesion, cell surface, extracellular, intracellular, plasma membrane, plasma membrane transmembrane, receptor, transmembrane
SIGNOR pathways: GPCR_HCC

Target: ADRA1A
Identifier: P35348
Protein name: Alpha-1A adrenergic receptor